L-arginine degradation via ADI pathway in Limosilactobacillus reuteri subsp. reuteri (strain JCM 1112) (Lactobacillus reuteri)

Class: Amino-acid degradation

Sub-pathway: carbamoyl phosphate from L-arginine
Step 1 of 2: Arginine deiminase, gene arcA (LAR_0435), UniProt B2G669, EC 3.5.3.6
  L-arginine + H2O = L-citrulline + NH4(+) [RHEA:19597]
  Location: Cytoplasm
  Evidence for the pathway: by sequence model
Step 2 of 2: Ornithine carbamoyltransferase, gene arcB (LAR_0419), UniProt B2G653, EC 2.1.3.3
  carbamoyl phosphate + L-ornithine = L-citrulline + phosphate + H(+) [RHEA:19513]
  Location: Cytoplasm
  Evidence for the pathway: by sequence model
